Protein: PCBP2 (poly(rC) binding protein 2)
Species: Homo sapiens
Database: PhosphoSitePlus regulatory sites
Protein type: RNA splicing; RNA-binding
UniProt: Q15366

Modified sites with a known effect (4):
- S173 phosphorylation: MLETLSQsPPKGVTI | function: protein stabilization; molecular association, regulation | process: cell differentiation, inhibited; translation, inhibited | other binding: RNA (induced) | PMID 17475908
- S189 phosphorylation: YRPKPSSsPVIFAGG | function: protein stabilization; molecular association, regulation | process: cell differentiation, inhibited; translation, inhibited | other binding: RNA (induced) | PMID 17475908
- T213 phosphorylation: SASFPHTtPSMCLNP | function: protein stabilization; molecular association, regulation | process: cell differentiation, inhibited; translation, inhibited | other binding: RNA (induced) | PMID 17475908
- S272 phosphorylation: FSGIESSsPEVKGYW | function: protein stabilization; molecular association, regulation | process: cell differentiation, inhibited; translation, inhibited | other binding: RNA (induced) | PMID 17475908
